B4GALT2, UDP-Gal:betaGlcNAc beta 1,4- galactosyltransferase, polypeptide 2 (Macaca mulatta)
============================================================

Lipid-related gene in the LIPID MAPS Proteome Database (LMP013875). Gene ID 704038.

Alternate names: UDP-Gal:betaGlcNAc beta 1,4- galactosyltransferase, polypeptide 2;
Map Location: chromosome:1